Incidence and immunomic features of apyretic COVID-19 in patients affected by solid tumors: a prospective cohort study
Incidence and immunomic features of apyretic COVID-19 in patients affected by solid tumors: a prospective cohort study. Francesco Ravera, et al. J Transl Med. 2022;20:230. PMC9107211, F3

KEGG enrichment analysis of genes pertaining to the B-cell receptor signaling pathway in the RNA extracted from PBMCs collected from two SARS-CoV-2 IgM+ patients. Genes encoding for the star-marked elements, including LYN, SHIP, CD81, PI3K, Rac, CaN, Ras, BCL-10, MEK 1/2, IKKα, IP1, and NFkB, and implied in the B-cell receptor signaling pathway, were found to be increasingly upregulated in these patients over time (p-value = 0.0002)

Automatic matches of the figure's words to Homo sapiens gene names (unchecked): CD22, CD72, BCR, CD81, CD19, LYN, BTK, SYK, BLNK, GRB2, RASGRP3, BCL10, MALT1, GSK3B, GC
